Ortholog: sphingomyelin phosphodiesterase
KEGG ortholog K12350
Symbol: SMPD1, ASM
EC: 3.1.4.12

Reactions catalysed
  Sphingomyelin + H2O <=> N-Acylsphingosine + Choline phosphate (R02541)

Pathways
  Sphingolipid metabolism (map00600)
  Metabolic pathways (map01100)
  Sphingolipid signaling pathway (map04071)
  Lysosome (map04142)
  Necroptosis (map04217)

Diseases
  Niemann-Pick disease type A/B (H00137)
  Sphingolipidosis (H00423)
  Defects in the degradation of sphingomyelin (H00424)

Functional classification
  Enzymes > 3. Hydrolases > 3.1  Acting on ester bonds > 3.1.4  Phosphoric-diester hydrolases > 3.1.4.12  sphingomyelin phosphodiesterase

Genes in model organisms
  Homo sapiens (human): SMPD1
  Mus musculus (house mouse): Smpd1
  Drosophila melanogaster (fruit fly): CG3376
  Caenorhabditis elegans (nematode): asm-1, asm-3, asm-2
  Rattus norvegicus (rat): Smpd1
  Danio rerio (zebrafish): smpd1

Cross-references
  GO: 0004767

References
  Lin X et al. Caenorhabditis elegans contains two distinct acid sphingomyelinases. J Biol Chem 273:14374-9 (1998) PMID:9603947
  Schuchman EH et al. Human acid sphingomyelinase. Isolation, nucleotide sequence and expression of the full-length and alternatively spliced cDNAs. J Biol Chem 266:8531-9 (1991) PMID:1840600
